Pathway: protein glycosylation
Organism: Mus musculus (Mouse) (part 3 of 6)

Class: Protein modification

Member: Alpha-(1,3)-fucosyltransferase 4, gene Fut4, UniProt Q11127, EC 2.4.1.152
  a beta-D-galactosyl-(1->4)-N-acetyl-beta-D-glucosaminyl derivative + GDP-beta-L-fucose => a beta-D-galactosyl-(1->4)-[alpha-L-fucosyl-(1->3)]-N-acetyl-beta-D-glucosaminyl derivative + GDP + H(+) [RHEA:14257] PMID:11485743
  an N-acetyl-alpha-neuraminyl-(2->3)-beta-D-galactosyl-(1->4)-N-acetyl-beta-D-glucosaminyl derivative + GDP-beta-L-fucose => an alpha-Neu5Ac-(2->3)-beta-D-Gal-(1->4)-[alpha-L-Fuc-(1->3)]-beta-D-GlcNAc derivative + GDP + H(+) [RHEA:56076] PMID:11485743
  an alpha-Neu5Ac-(2->3)-beta-D-Gal-(1->4)-beta-D-GlcNAc-(1->3)-beta-D-Gal-(1->4)-beta-D-GlcNAc derivative + GDP-beta-L-fucose => an alpha-Neu5Ac-(2->3)-beta-D-Gal-(1->4)-beta-D-GlcNAc-(1->3)-beta-D-Gal-(1->4)-[alpha-L-Fuc-(1->3)]-beta-D-GlcNAc derivative + GDP + H(+) [RHEA:68044]
  an alpha-Neu5Ac-(2->3)-beta-D-Gal-(1->4)-beta-D-GlcNAc6S derivative + GDP-beta-L-fucose => an alpha-Neu5Ac-(2->3)-beta-D-Gal-(1->4)-[alpha-L-Fuc-(1->3)]-beta-D-GlcNAc6S derivative + GDP + H(+) [RHEA:62004] PMID:11485743
  Location: Golgi apparatus, Golgi stack membrane; Single-pass type II membrane protein
  Function: Catalyzes alpha(1->3) linkage of fucosyl moiety transferred from GDP-beta-L-fucose to N-acetyl glucosamine (GlcNAc) within type 2 lactosamine (LacNAc, Gal-beta(1->4)GlcNAc) glycan attached to N- or O-linked glycoproteins (PubMed:11485743). Robustly fucosylates nonsialylated distal LacNAc unit of the polylactosamine chain to form Lewis X antigen (CD15), a glycan determinant known to mediate important cellular functions in development and immunity. Fucosylates with lower efficiency sialylated LacNAc acceptors to form sialyl Lewis X and 6-sulfo sialyl Lewis X determinants that serve as recognition epitopes for C-type lectins (PubMed:11485743). Together with FUT7 contributes to SELE, SELL and SELP selectin ligand biosynthesis and selectin-dependent lymphocyte homing, leukocyte migration and blood leukocyte homeostasis (PubMed:11485743). In a cell type specific manner, may also fucosylate the internal LacNAc unit of the polylactosamine chain to form VIM-2 antigen that serves as recognition epitope for SELE (By similarity).
  Evidence for the pathway: experimental (PMID:11485743)
Member: Alpha-(1,3)-fucosyltransferase 7, gene Fut7, UniProt Q11131, EC 2.4.1.-
  an N-acetyl-alpha-neuraminyl-(2->3)-beta-D-galactosyl-(1->4)-N-acetyl-beta-D-glucosaminyl derivative + GDP-beta-L-fucose => an alpha-Neu5Ac-(2->3)-beta-D-Gal-(1->4)-[alpha-L-Fuc-(1->3)]-beta-D-GlcNAc derivative + GDP + H(+) [RHEA:56076] PMID:11485743, PMID:8626519, PMID:8752218
  an alpha-Neu5Ac-(2->3)-beta-D-Gal-(1->4)-beta-D-GlcNAc6S derivative + GDP-beta-L-fucose => an alpha-Neu5Ac-(2->3)-beta-D-Gal-(1->4)-[alpha-L-Fuc-(1->3)]-beta-D-GlcNAc6S derivative + GDP + H(+) [RHEA:62004] PMID:11485743, PMID:8752218
  a neolactoside IV(3)-alpha-NeuAc-nLc4Cer + GDP-beta-L-fucose => a neolactoside IV(3)-alpha-NeuNAc,III(3)-alpha-Fuc-nLc4Cer + GDP + H(+) [RHEA:48392]
  a neolactoside VI(3)-alpha-NeuNAc-nLc6Cer + GDP-beta-L-fucose => a neolactoside VI(3)-alpha-NeuAc,V(3)-alphaFuc-nLc6Cer + GDP + H(+) [RHEA:48356]
  an alpha-Neu5Ac-(2->3)-beta-D-Gal-(1->4)-beta-D-GlcNAc-(1->3)-beta-D-Gal-(1->4)-[alpha-L-Fuc-(1->3)]-beta-D-GlcNAc derivative + GDP-beta-L-fucose => an alpha-Neu5Ac-(2->3)-beta-D-Gal-(1->4)-[alpha-L-Fuc-(1->3)]-beta-D-GlcNAc-(1->3)-beta-D-Gal-(1->4)-[alpha-L-Fuc-(1->3)]-beta-D-GlcNAc derivative + GDP + H(+) [RHEA:52864]
  alpha-Neu5Ac-(2->3)-beta-D-Gal-(1->4)-beta-D-GlcNAc-(1->3)-beta-D-Gal-(1->4)-D-Glc + GDP-beta-L-fucose => alpha-Neu5Ac-(2->3)-beta-D-Gal-(1->4)-[alpha-L-Fuc-(1->3)]-beta-D-GlcNAc-(1->3)-beta-D-Gal-(1->4)-D-Glc + GDP + H(+) [RHEA:62008]
  alpha-Neu5Ac-(2->3)-beta-D-Gal-(1->4)-beta-D-GlcNAc-(1->3)-beta-D-Gal-(1->4)-[alpha-L-Fuc-(1->3)]-beta-D-GlcNAc-(1->3)-beta-D-Gal-(1->4)-beta-D-GlcNAc + GDP-beta-L-fucose => alpha-Neu5Ac-(2->3)-beta-D-Gal-(1->4)-[alpha-L-Fuc-(1->3)]-beta-D-GlcNAc-(1->3)-beta-D-Gal-(1->4)-[alpha-L-Fuc-(1->3)]-beta-D-GlcNAc-(1->3)-beta-D-Gal-(1->4)-beta-D-GlcNAc + GDP + H(+) [RHEA:62060]
  alpha-Neu5Ac-(2->3)-beta-D-Gal-(1->4)-beta-D-GlcNAc-(1->3)-beta-D-Gal-(1->4)-beta-D-GlcNAc-(1->3)-beta-D-Gal-(1->4)-beta-D-GlcNAc + GDP-beta-L-fucose => alpha-Neu5Ac-(2->3)-beta-D-Gal-(1->4)-[alpha-L-Fuc-(1->3)]-beta-D-GlcNAc-(1->3)-beta-D-Gal-(1->4)-beta-D-GlcNAc-(1->3)-beta-D-Gal-(1->4)-beta-D-GlcNAc + GDP + H(+) [RHEA:62056]
  Regulation: Inhibited by NaCl. Inhibited by GDP in a concentration dependent manner, with an IC(50) value of 93 uM. Also inhibited by GMP and GTP. Inhibited by N-ethylmaleimide. Activated by poly(ethylene glycol) by enhancing the thermal stability of FUT7. Activated by Mn2+, Ca2+, and Mg2+. Both panosialin A and B inhibit activity with IC(50) values of 4.8 and 5.3 ug/ml, respectively. Inhibited by gallic acid (GA) and (-)-epigallocatechin gallate (EGCG) in a time-dependent and irreversible manner with IC(50) values of 60 and 700 nM, respectively.
  Location: Golgi apparatus, Golgi stack membrane; Single-pass type II membrane protein
  Evidence for the pathway: experimental (PMID:11485743)
Member: Alpha-(1,6)-fucosyltransferase, gene Fut8, UniProt Q9WTS2, EC 2.4.1.68
  N(4)-{beta-D-GlcNAc-(1->2)-alpha-D-Man-(1->3)-[beta-D-GlcNAc-(1->2)-alpha-D-Man-(1->6)]-beta-D-Man-(1->4)-beta-D-GlcNAc-(1->4)-beta-D-GlcNAc}-L-asparaginyl-[protein] + GDP-beta-L-fucose => an N(4)-{beta-D-GlcNAc-(1->2)-alpha-D-Man-(1->3)-[beta-D-GlcNAc-(1->2)-alpha-D-Man-(1->6)]-beta-D-Man-(1->4)-beta-D-GlcNAc-(1->4)-[alpha-L-Fuc-(1->6)]-beta-D-GlcNAc}-L-asparaginyl-[protein] + GDP + H(+) [RHEA:12985]
  an N(4)-{beta-D-GlcNAc-(1->2)-alpha-D-Man-(1->3)-[alpha-D-Man-(1->6)]-beta-D-Man-(1->4)-beta-D-GlcNAc-(1->4)-beta-D-GlcNAc}-L-asparaginyl-[protein] + GDP-beta-L-fucose => an N(4)-{beta-D-GlcNAc-(1->2)-alpha-D-Man-(1->3)-[alpha-D-Man-(1->6)]-beta-D-Man-(1->4)-beta-D-GlcNAc-(1->4)-[alpha-L-Fuc-(1->6)]-beta-D-GlcNAc}-L-asparaginyl-[protein] + GDP + H(+) [RHEA:84135]
  Location: Golgi apparatus, Golgi stack membrane; Single-pass type II membrane protein
  Function: Catalyzes the addition of fucose in alpha 1-6 linkage to the first GlcNAc residue, next to the peptide chains in N-glycans. Fucosylates the reducing GlcNAc residue in complex-type N-glycans attached on the fragment crystallizable (Fc) of IgGs. Fully converts Fc glycoforms containing one or two terminal GlcNAc moieties (G0-GlcNAc and G0).
  Evidence for the pathway: by similarity
Member: 4-galactosyl-N-acetylglucosaminide 3-alpha-L-fucosyltransferase 9, gene Fut9, UniProt O88819, EC 2.4.1.152
  a beta-D-galactosyl-(1->4)-N-acetyl-beta-D-glucosaminyl derivative + GDP-beta-L-fucose => a beta-D-galactosyl-(1->4)-[alpha-L-fucosyl-(1->3)]-N-acetyl-beta-D-glucosaminyl derivative + GDP + H(+) [RHEA:14257] PMID:12626397, PMID:15121843, PMID:16973732, PMID:22645129, PMID:9756916
  an alpha-Neu5Ac-(2->3)-beta-D-Gal-(1->4)-beta-D-GlcNAc-(1->3)-beta-D-Gal-(1->4)-beta-D-GlcNAc derivative + GDP-beta-L-fucose => an alpha-Neu5Ac-(2->3)-beta-D-Gal-(1->4)-beta-D-GlcNAc-(1->3)-beta-D-Gal-(1->4)-[alpha-L-Fuc-(1->3)]-beta-D-GlcNAc derivative + GDP + H(+) [RHEA:68044]
  alpha-N-glycoloylneuraminosyl-(2->3)-beta-D-galactosyl-(1->4)-N-acetyl-beta-D-glucosaminyl-(1->3)-beta-D-galactosyl-(1->4)-N-acetyl-beta-D-glucosaminyl-(1->3)-beta-D-galactosyl-(1->4)-beta-D-glucosyl-(1<->1')-ceramide + GDP-beta-L-fucose => alpha-N-glycoloylneuraminosyl-(2->3)-beta-D-galactosyl-(1->4)-N-acetyl-beta-D-glucosaminyl-(1->3)-beta-D-galactosyl-(1->4)-[alpha-L-fucosyl-(1->3)]-N-acetyl-beta-D-glucosaminyl-(1->3)-beta-D-galactosyl-(1->4)-beta-D-glucosyl-(1<->1')-ceramide + GDP + H(+) [RHEA:48388] PMID:12626397
  alpha-D-galactosyl-(1->3)-beta-D-galactosyl-(1->4)-N-acetyl-beta-D-glucosaminyl-(1->3)-beta-D-galactosyl-(1->4)-beta-D-glucosyl-(1<->1')-ceramide + GDP-beta-L-fucose => a neolactoside IV(3)-alpha-Gal,III(3)-alpha-Fuc-nLc4Cer + GDP + H(+) [RHEA:48380] PMID:12626397, PMID:16973732
  a neolactoside nLc4Cer + GDP-beta-L-fucose => a neolactoside III(3)-alpha-Fuc-nLc4Cer + GDP + H(+) [RHEA:48376] PMID:12626397, PMID:16973732
  an N-acetyl-alpha-neuraminyl-(2->3)-beta-D-galactosyl-(1->4)-N-acetyl-beta-D-glucosaminyl derivative + GDP-beta-L-fucose => an alpha-Neu5Ac-(2->3)-beta-D-Gal-(1->4)-[alpha-L-Fuc-(1->3)]-beta-D-GlcNAc derivative + GDP + H(+) [RHEA:56076]
  beta-D-Gal-(1->4)-beta-D-GlcNAc-(1->3)-beta-D-Gal-(1->4)-D-Glc + GDP-beta-L-fucose => beta-D-Gal-(1->4)-[alpha-L-Fuc-(1->3)]-beta-D-GlcNAc-(1->3)-beta-D-Gal-(1->4)-D-Glc + GDP + H(+) [RHEA:77187]
  an alpha-L-Fuc-(1->2)-beta-D-Gal-(1->4)-beta-D-GlcNAc derivative + GDP-beta-L-fucose => an alpha-L-Fuc-(1->2)-beta-D-Gal-(1->4)-[alpha-L-Fuc-(1->3)]-beta-D-GlcNAc derivative + GDP + H(+) [RHEA:77191]
  Regulation: Activated by Mn2+.
  Location: Golgi apparatus, trans-Golgi network membrane; Single-pass type II membrane protein. Golgi apparatus membrane
  Evidence for the pathway: experimental (PMID:22645129)
Member: Polypeptide N-acetylgalactosaminyltransferase 1, gene Galnt1, UniProt O08912, EC 2.4.1.41
  L-seryl-[protein] + UDP-N-acetyl-alpha-D-galactosamine => a 3-O-[N-acetyl-alpha-D-galactosaminyl]-L-seryl-[protein] + UDP + H(+) [RHEA:23956] PMID:10037781, PMID:9153242
  L-threonyl-[protein] + UDP-N-acetyl-alpha-D-galactosamine => a 3-O-[N-acetyl-alpha-D-galactosaminyl]-L-threonyl-[protein] + UDP + H(+) [RHEA:52424] PMID:10037781, PMID:9153242
  Cofactors: Mn(2+)
  Location: [Polypeptide N-acetylgalactosaminyltransferase 1]: Golgi apparatus, Golgi stack membrane; Single-pass type II membrane protein. [Polypeptide N-acetylgalactosaminyltransferase 1 soluble form]: Secreted
  Evidence for the pathway: experimental (PMID:10037781, PMID:9153242)
Member: Polypeptide N-acetylgalactosaminyltransferase 10, gene Galnt10, UniProt Q6P9S7, EC 2.4.1.41
  L-seryl-[protein] + UDP-N-acetyl-alpha-D-galactosamine = a 3-O-[N-acetyl-alpha-D-galactosaminyl]-L-seryl-[protein] + UDP + H(+) [RHEA:23956]
  L-threonyl-[protein] + UDP-N-acetyl-alpha-D-galactosamine = a 3-O-[N-acetyl-alpha-D-galactosaminyl]-L-threonyl-[protein] + UDP + H(+) [RHEA:52424]
  Cofactors: Mn(2+)
  Location: Golgi apparatus membrane; Single-pass type II membrane protein
Member: Polypeptide N-acetylgalactosaminyltransferase 11, gene Galnt11, UniProt Q921L8, EC 2.4.1.41
  L-seryl-[protein] + UDP-N-acetyl-alpha-D-galactosamine = a 3-O-[N-acetyl-alpha-D-galactosaminyl]-L-seryl-[protein] + UDP + H(+) [RHEA:23956]
  L-threonyl-[protein] + UDP-N-acetyl-alpha-D-galactosamine = a 3-O-[N-acetyl-alpha-D-galactosaminyl]-L-threonyl-[protein] + UDP + H(+) [RHEA:52424]
  Cofactors: Mn(2+)
  Location: Golgi apparatus membrane; Single-pass type II membrane protein
Member: Polypeptide N-acetylgalactosaminyltransferase 12, gene Galnt12, UniProt Q8BGT9, EC 2.4.1.41
  L-seryl-[protein] + UDP-N-acetyl-alpha-D-galactosamine = a 3-O-[N-acetyl-alpha-D-galactosaminyl]-L-seryl-[protein] + UDP + H(+) [RHEA:23956]
  L-threonyl-[protein] + UDP-N-acetyl-alpha-D-galactosamine = a 3-O-[N-acetyl-alpha-D-galactosaminyl]-L-threonyl-[protein] + UDP + H(+) [RHEA:52424]
  Cofactors: Mn(2+)
  Location: Golgi apparatus membrane; Single-pass type II membrane protein
  Function: Catalyzes the initial reaction in O-linked oligosaccharide biosynthesis, the transfer of an N-acetyl-D-galactosamine residue to a serine or threonine residue on the protein receptor. Has activity toward non-glycosylated peptides such as Muc5AC, Muc1a and EA2, and no detectable activity with Muc2 and Muc7. Displays enzymatic activity toward the Gal-NAc-Muc5AC glycopeptide, but no detectable activity to mono-GalNAc-glycosylated Muc1a, Muc2, Muc7 and EA2. May play an important role in the initial step of mucin-type oligosaccharide biosynthesis in digestive organs (By similarity).
Member: Polypeptide N-acetylgalactosaminyltransferase 13, gene Galnt13, UniProt Q8CF93, EC 2.4.1.41
  L-seryl-[protein] + UDP-N-acetyl-alpha-D-galactosamine = a 3-O-[N-acetyl-alpha-D-galactosaminyl]-L-seryl-[protein] + UDP + H(+) [RHEA:23956] PMID:27629416, PMID:8618846
  L-threonyl-[protein] + UDP-N-acetyl-alpha-D-galactosamine = a 3-O-[N-acetyl-alpha-D-galactosaminyl]-L-threonyl-[protein] + UDP + H(+) [RHEA:52424] PMID:27629416, PMID:8618846
  Cofactors: Mn(2+)
  Location: Golgi apparatus membrane; Single-pass type II membrane protein
  Evidence for the pathway: curator inference (PMID:12407114)
Member: Polypeptide N-acetylgalactosaminyltransferase 14, gene Galnt14, UniProt Q8BVG5, EC 2.4.1.41
  L-seryl-[protein] + UDP-N-acetyl-alpha-D-galactosamine = a 3-O-[N-acetyl-alpha-D-galactosaminyl]-L-seryl-[protein] + UDP + H(+) [RHEA:23956]
  L-threonyl-[protein] + UDP-N-acetyl-alpha-D-galactosamine = a 3-O-[N-acetyl-alpha-D-galactosaminyl]-L-threonyl-[protein] + UDP + H(+) [RHEA:52424]
  Cofactors: Mn(2+)
  Location: Golgi apparatus membrane; Single-pass type II membrane protein
  Function: Catalyzes the initial reaction in O-linked oligosaccharide biosynthesis, the transfer of an N-acetyl-D-galactosamine residue to a serine or threonine residue on the protein receptor. Displays activity toward mucin-derived peptide substrates such as Muc2, Muc5AC, Muc7, and Muc13 (-58). May be involved in O-glycosylation in kidney (By similarity).
Member: Polypeptide N-acetylgalactosaminyltransferase 15, gene Galnt15, UniProt Q9D2N8, EC 2.4.1.41
  L-seryl-[protein] + UDP-N-acetyl-alpha-D-galactosamine = a 3-O-[N-acetyl-alpha-D-galactosaminyl]-L-seryl-[protein] + UDP + H(+) [RHEA:23956]
  L-threonyl-[protein] + UDP-N-acetyl-alpha-D-galactosamine = a 3-O-[N-acetyl-alpha-D-galactosaminyl]-L-threonyl-[protein] + UDP + H(+) [RHEA:52424]
  Cofactors: Mn(2+)
  Location: Golgi apparatus membrane; Single-pass type II membrane protein
  Function: Catalyzes the initial reaction in O-linked oligosaccharide biosynthesis, the transfer of an N-acetyl-D-galactosamine residue to a serine or threonine residue on the protein receptor. Although it displays a much weaker activity toward all substrates tested compared to GALNT2, it is able to transfer up to seven GalNAc residues to the Muc5AC peptide, suggesting that it can fill vicinal Thr/Ser residues in cooperation with other GALNT proteins. Prefers Muc1a as substrate (By similarity).
Member: Polypeptide N-acetylgalactosaminyltransferase 16, gene Galnt16, UniProt Q9JJ61, EC 2.4.1.41
  L-seryl-[protein] + UDP-N-acetyl-alpha-D-galactosamine = a 3-O-[N-acetyl-alpha-D-galactosaminyl]-L-seryl-[protein] + UDP + H(+) [RHEA:23956]
  L-threonyl-[protein] + UDP-N-acetyl-alpha-D-galactosamine = a 3-O-[N-acetyl-alpha-D-galactosaminyl]-L-threonyl-[protein] + UDP + H(+) [RHEA:52424]
  Cofactors: Mn(2+)
  Location: Golgi apparatus membrane; Single-pass type II membrane protein
  Function: Catalyzes the initial reaction in O-linked oligosaccharide biosynthesis, the transfer of an N-acetyl-D-galactosamine residue to a serine or threonine residue on the protein receptor.
Member: Polypeptide N-acetylgalactosaminyltransferase 17, gene Galnt17, UniProt Q7TT15, EC 2.4.1.41
  L-seryl-[protein] + UDP-N-acetyl-alpha-D-galactosamine = a 3-O-[N-acetyl-alpha-D-galactosaminyl]-L-seryl-[protein] + UDP + H(+) [RHEA:23956]
  L-threonyl-[protein] + UDP-N-acetyl-alpha-D-galactosamine = a 3-O-[N-acetyl-alpha-D-galactosaminyl]-L-threonyl-[protein] + UDP + H(+) [RHEA:52424]
  Cofactors: Mn(2+)
  Location: Golgi apparatus membrane; Single-pass type II membrane protein
  Evidence for the pathway: by similarity
Member: Polypeptide N-acetylgalactosaminyltransferase 18, gene Galnt18, UniProt Q8K1B9, EC 2.4.1.41
  L-seryl-[protein] + UDP-N-acetyl-alpha-D-galactosamine => a 3-O-[N-acetyl-alpha-D-galactosaminyl]-L-seryl-[protein] + UDP + H(+) [RHEA:23956]
  L-threonyl-[protein] + UDP-N-acetyl-alpha-D-galactosamine => a 3-O-[N-acetyl-alpha-D-galactosaminyl]-L-threonyl-[protein] + UDP + H(+) [RHEA:52424]
  Cofactors: Mn(2+)
  Location: Golgi apparatus membrane; Single-pass type II membrane protein
  Evidence for the pathway: by similarity
Member: Polypeptide N-acetylgalactosaminyltransferase 2, gene Galnt2, UniProt Q6PB93, EC 2.4.1.41
  L-seryl-[protein] + UDP-N-acetyl-alpha-D-galactosamine = a 3-O-[N-acetyl-alpha-D-galactosaminyl]-L-seryl-[protein] + UDP + H(+) [RHEA:23956]
  L-threonyl-[protein] + UDP-N-acetyl-alpha-D-galactosamine = a 3-O-[N-acetyl-alpha-D-galactosaminyl]-L-threonyl-[protein] + UDP + H(+) [RHEA:52424]
  Cofactors: Mn(2+)
  Location: Golgi apparatus, Golgi stack membrane; Single-pass type II membrane protein. Secreted
Member: Polypeptide N-acetylgalactosaminyltransferase 3, gene Galnt3, UniProt P70419, EC 2.4.1.41
  L-seryl-[protein] + UDP-N-acetyl-alpha-D-galactosamine = a 3-O-[N-acetyl-alpha-D-galactosaminyl]-L-seryl-[protein] + UDP + H(+) [RHEA:23956] PMID:8912633
  L-threonyl-[protein] + UDP-N-acetyl-alpha-D-galactosamine = a 3-O-[N-acetyl-alpha-D-galactosaminyl]-L-threonyl-[protein] + UDP + H(+) [RHEA:52424] PMID:8912633
  Cofactors: Mn(2+)
  Location: Golgi apparatus, Golgi stack membrane; Single-pass type II membrane protein
Member: Polypeptide N-acetylgalactosaminyltransferase 4, gene Galnt4, UniProt O08832, EC 2.4.1.41
  L-seryl-[protein] + UDP-N-acetyl-alpha-D-galactosamine = a 3-O-[N-acetyl-alpha-D-galactosaminyl]-L-seryl-[protein] + UDP + H(+) [RHEA:23956] PMID:9153242
  L-threonyl-[protein] + UDP-N-acetyl-alpha-D-galactosamine = a 3-O-[N-acetyl-alpha-D-galactosaminyl]-L-threonyl-[protein] + UDP + H(+) [RHEA:52424] PMID:9153242
  Cofactors: Mn(2+)
  Location: Golgi apparatus membrane; Single-pass type II membrane protein
  Function: Catalyzes the initial reaction in O-linked oligosaccharide biosynthesis, the transfer of an N-acetyl-D-galactosamine residue to a serine or threonine residue on the protein receptor. Has a highest activity toward EA2 peptide substrate and a much lower activity with EPO-T, Muc2, Muc1a, Muc1b.
  Evidence for the pathway: experimental (PMID:9153242)
Member: Polypeptide N-acetylgalactosaminyltransferase 5, gene Galnt5, UniProt Q8C102, EC 2.4.1.41
  L-seryl-[protein] + UDP-N-acetyl-alpha-D-galactosamine = a 3-O-[N-acetyl-alpha-D-galactosaminyl]-L-seryl-[protein] + UDP + H(+) [RHEA:23956]
  L-threonyl-[protein] + UDP-N-acetyl-alpha-D-galactosamine = a 3-O-[N-acetyl-alpha-D-galactosaminyl]-L-threonyl-[protein] + UDP + H(+) [RHEA:52424]
  Cofactors: Mn(2+)
  Location: Golgi apparatus membrane; Single-pass type II membrane protein
Member: Polypeptide N-acetylgalactosaminyltransferase 6, gene Galnt6, UniProt Q8C7U7, EC 2.4.1.41
  L-seryl-[protein] + UDP-N-acetyl-alpha-D-galactosamine = a 3-O-[N-acetyl-alpha-D-galactosaminyl]-L-seryl-[protein] + UDP + H(+) [RHEA:23956]
  L-threonyl-[protein] + UDP-N-acetyl-alpha-D-galactosamine = a 3-O-[N-acetyl-alpha-D-galactosaminyl]-L-threonyl-[protein] + UDP + H(+) [RHEA:52424]
  Cofactors: Mn(2+)
  Location: Golgi apparatus membrane; Single-pass type II membrane protein
  Function: Catalyzes the initial reaction in O-linked oligosaccharide biosynthesis, the transfer of an N-acetyl-D-galactosamine residue to a serine or threonine residue on the protein receptor. May participate in synthesis of oncofetal fibronectin. Has activity toward Muc1a, Muc2, EA2 and fibronectin peptides (By similarity).
Member: N-acetylgalactosaminyltransferase 7, gene Galnt7, UniProt Q80VA0, EC 2.4.1.41
  L-seryl-[protein] + UDP-N-acetyl-alpha-D-galactosamine = a 3-O-[N-acetyl-alpha-D-galactosaminyl]-L-seryl-[protein] + UDP + H(+) [RHEA:23956]
  L-threonyl-[protein] + UDP-N-acetyl-alpha-D-galactosamine = a 3-O-[N-acetyl-alpha-D-galactosaminyl]-L-threonyl-[protein] + UDP + H(+) [RHEA:52424]
  Cofactors: Mn(2+)
  Location: Golgi apparatus membrane; Single-pass type II membrane protein
  Function: Glycopeptide transferase involved in O-linked oligosaccharide biosynthesis, which catalyzes the transfer of an N-acetyl-D-galactosamine residue to an already glycosylated peptide. In contrast to other proteins of the family, it does not act as a peptide transferase that transfers GalNAc onto serine or threonine residue on the protein receptor, but instead requires the prior addition of a GalNAc on a peptide before adding additional GalNAc moieties. Some peptide transferase activity is however not excluded, considering that its appropriate peptide substrate may remain unidentified (By similarity).
  Evidence for the pathway: by similarity
Member: Globoside alpha-1,3-N-acetylgalactosaminyltransferase 1, gene Gbgt1, UniProt Q8VI38, EC 2.4.1.88
  a globoside Gb4Cer (d18:1(4E)) + UDP-N-acetyl-alpha-D-galactosamine => a globoside Forssman (d18:1(4E)) + UDP + H(+) [RHEA:22164]
  a globoside Gb4Cer + UDP-N-acetyl-alpha-D-galactosamine => a globoside IV3GalNAc-Gb4Cer + UDP + H(+) [RHEA:56568] PMID:14573676
  Cofactors: Mn(2+)
  Location: Golgi apparatus membrane; Single-pass type II membrane protein
  Function: Catalyzes the formation of Forssman glycolipid via the addition of N-acetylgalactosamine (GalNAc) in alpha-1,3-linkage to GalNAcb-1,3Gala-1,4Galb-1,4GlcCer (Gb4Cer) (PubMed:14573676). Forssman glycolipid (also called Forssman antigen; FG) probably serves for adherence of some pathogens (PubMed:14573676). Conversely, it diminishes Shiga toxins susceptibility (PubMed:14573676).
Member: Beta-1,3-galactosyl-O-glycosyl-glycoprotein beta-1,6-N-acetylglucosaminyltransferase, gene Gcnt1, UniProt Q09324, EC 2.4.1.102
  a 3-O-[beta-D-galactosyl-(1->3)-N-acetyl-alpha-D-galactosaminyl]-L-seryl-[protein] + UDP-N-acetyl-alpha-D-glucosamine => 3-O-{beta-D-galactosyl-(1->3)-[N-acetyl-beta-D-glucosaminyl-(1->6)]-N-acetyl-alpha-D-galactosaminyl}-L-seryl-[protein] + UDP + H(+) [RHEA:56212] PMID:22056345, PMID:12954635, PMID:9881978
  a 3-O-[beta-D-galactosyl-(1->3)-N-acetyl-alpha-D-galactosaminyl]-L-threonyl-[protein] + UDP-N-acetyl-alpha-D-glucosamine => a 3-O-{beta-D-galactosyl-(1->3)-[N-acetyl-beta-D-glucosaminyl-(1->6)]-N-acetyl-alpha-D-galactosaminyl}-L-threonyl-[protein] + UDP + H(+) [RHEA:56216] PMID:22056345, PMID:12954635, PMID:9881978
  a globoside GalGb4Cer + UDP-N-acetyl-alpha-D-glucosamine => a globoside GlcNAc-(beta1->6)-GalGb4Cer + UDP + H(+) [RHEA:56900] PMID:7983056
  a ganglioside GA1 + UDP-N-acetyl-alpha-D-glucosamine => a ganglioside beta-D-GlcNAc-(1->6)-GA1 + UDP + H(+) [RHEA:69691] PMID:7983056
  Regulation: Inactivated by thiol-reactive agents. Inhibited by free UDP.
  Location: Golgi apparatus membrane; Single-pass type II membrane protein
  Function: Glycosyltransferase that catalyzes the transfer of an N-acetylglucosamine (GlcNAc) moiety in beta1-6 linkage from UDP-GlcNAc onto mucin-type core 1 O-glycan to form the branched mucin-type core 2 O-glycan. The catalysis is metal ion-independent and occurs with inversion of the anomeric configuration of sugar donor (PubMed:12954635, PubMed:22056345, PubMed:9881978). Selectively involved in synthesis of mucin-type core 2 O-glycans that serve as scaffolds for the display of selectin ligand sialyl Lewis X epitope by myeloid cells, with an impact on homeostasis and recruitment to inflammatory sites (PubMed:9881978). Can also act on glycolipid substrates. Transfers GlcNAc moiety to GalGb4Cer globosides in a reaction step to the synthesis of stage-specific embryonic antigen 1 (SSEA-1) determinant (PubMed:7983056). Can use Galbeta1-3GalNAcalpha1-R and Galbeta1-3GalNAcbeta1-R oligosaccharide derivatives as acceptor substrates (PubMed:7983056).
  Evidence for the pathway: experimental (PMID:9881978)
Member: N-acetyllactosaminide beta-1,6-N-acetylglucosaminyl-transferase, gene Gcnt2, UniProt P97402, EC 2.4.1.150
  a beta-D-Gal-(1->4)-beta-D-GlcNAc-(1->3)-beta-D-Gal-(1->4)-beta-D-GlcNAc derivative + UDP-N-acetyl-alpha-D-glucosamine = a beta-D-Gal-(1->4)-beta-D-GlcNAc-(1->3)-[beta-D-GlcNAc-(1->6)]-beta-D-Gal-(1->4)-N-acetyl-beta-D-GlcNAc derivative + UDP + H(+) [RHEA:54820]
  Location: Golgi apparatus membrane; Single-pass type II membrane protein
Member: Beta-1,3-galactosyl-O-glycosyl-glycoprotein beta-1,6-N-acetylglucosaminyltransferase 3, gene Gcnt3, UniProt Q5JCT0, EC 2.4.1.102, 2.4.1.148, 2.4.1.150
  a 3-O-[beta-D-galactosyl-(1->3)-N-acetyl-alpha-D-galactosaminyl]-L-seryl-[protein] + UDP-N-acetyl-alpha-D-glucosamine = 3-O-{beta-D-galactosyl-(1->3)-[N-acetyl-beta-D-glucosaminyl-(1->6)]-N-acetyl-alpha-D-galactosaminyl}-L-seryl-[protein] + UDP + H(+) [RHEA:56212]
  a 3-O-[beta-D-galactosyl-(1->3)-N-acetyl-alpha-D-galactosaminyl]-L-threonyl-[protein] + UDP-N-acetyl-alpha-D-glucosamine = a 3-O-{beta-D-galactosyl-(1->3)-[N-acetyl-beta-D-glucosaminyl-(1->6)]-N-acetyl-alpha-D-galactosaminyl}-L-threonyl-[protein] + UDP + H(+) [RHEA:56216]
  a beta-D-Gal-(1->4)-beta-D-GlcNAc-(1->3)-beta-D-Gal-(1->4)-beta-D-GlcNAc derivative + UDP-N-acetyl-alpha-D-glucosamine = a beta-D-Gal-(1->4)-beta-D-GlcNAc-(1->3)-[beta-D-GlcNAc-(1->6)]-beta-D-Gal-(1->4)-N-acetyl-beta-D-GlcNAc derivative + UDP + H(+) [RHEA:54820]
  3-O-[N-acetyl-beta-D-glucosaminyl-(1->3)-N-acetyl-alpha-D-galactosaminyl]-L-seryl-[protein] + UDP-N-acetyl-alpha-D-glucosamine = 3-O-[N-acetyl-beta-D-glucosaminyl-(1->3)-[N-acetyl-beta-D-glucosaminyl-(1->6)]-N-acetyl-alpha-D-galactosaminyl]-L-seryl-[protein] + UDP + H(+) [RHEA:56188]
  a 3-O-[N-acetyl-beta-D-glucosaminyl-(1->3)-N-acetyl-alpha-D-galactosaminyl]-L-threonyl-[protein] + UDP-N-acetyl-alpha-D-glucosamine = 3-O-[N-acetyl-beta-D-glucosaminyl-(1->3)-[N-acetyl-beta-D-glucosaminyl-(1->6)]-N-acetyl-alpha-D-galactosaminyl]-L-threonyl-[protein] + UDP + H(+) [RHEA:56192]
  Location: Golgi apparatus membrane; Single-pass type II membrane protein
  Function: Glycosyltransferase that can synthesize all known mucin beta 6 N-acetylglucosaminides. Mediates core 2 and core 4 O-glycan branching, 2 important steps in mucin-type biosynthesis. Also has I-branching enzyme activity by converting linear into branched poly-N-acetyllactosaminoglycans, leading to introduce the blood group I antigen during embryonic development.
Member: Beta-1,3-galactosyl-O-glycosyl-glycoprotein beta-1,6-N-acetylglucosaminyltransferase 4, gene Gcnt4, UniProt E9Q649, EC 2.4.1.102
  a 3-O-[beta-D-galactosyl-(1->3)-N-acetyl-alpha-D-galactosaminyl]-L-seryl-[protein] + UDP-N-acetyl-alpha-D-glucosamine = 3-O-{beta-D-galactosyl-(1->3)-[N-acetyl-beta-D-glucosaminyl-(1->6)]-N-acetyl-alpha-D-galactosaminyl}-L-seryl-[protein] + UDP + H(+) [RHEA:56212]
  a 3-O-[beta-D-galactosyl-(1->3)-N-acetyl-alpha-D-galactosaminyl]-L-threonyl-[protein] + UDP-N-acetyl-alpha-D-glucosamine = a 3-O-{beta-D-galactosyl-(1->3)-[N-acetyl-beta-D-glucosaminyl-(1->6)]-N-acetyl-alpha-D-galactosaminyl}-L-threonyl-[protein] + UDP + H(+) [RHEA:56216]
  Location: Golgi apparatus membrane; Single-pass type II membrane protein
  Function: Glycosyltransferase that mediates core 2 O-glycan branching, an important step in mucin-type biosynthesis. Does not have core 4 O-glycan or I-branching enzyme activity.
Member: Probable beta-1,3-galactosyl-O-glycosyl-glycoprotein beta-1,6-N-acetylglucosaminyltransferase 7, gene Gcnt7, UniProt Q3V3K7, EC 2.4.1.-
  Location: Golgi apparatus membrane; Single-pass type II membrane protein
  Function: Probable glycosyltransferase.
  Evidence for the pathway: by similarity
Member: N-acetyllactosaminide alpha-1,3-galactosyltransferase, gene Ggta1, UniProt P23336, EC 2.4.1.87
  a beta-D-galactosyl-(1->4)-N-acetyl-beta-D-glucosaminyl derivative + UDP-alpha-D-galactose = an alpha-D-galactosyl-(1->3)-beta-D-galactosyl-(1->4)-N-acetyl-beta-D-glucosaminyl derivative + UDP + H(+) [RHEA:13013]
  Cofactors: Mn(2+)
  Location: Golgi apparatus, Golgi stack membrane; Single-pass type II membrane protein
  Evidence for the pathway: by similarity
Member: N-acetyllactosaminide alpha-1,3-galactosyltransferase-like 1, gene Ggta1l1, UniProt A2AUQ7, EC 2.4.1.87
  a beta-D-galactosyl-(1->4)-N-acetyl-beta-D-glucosaminyl derivative + UDP-alpha-D-galactose = an alpha-D-galactosyl-(1->3)-beta-D-galactosyl-(1->4)-N-acetyl-beta-D-glucosaminyl derivative + UDP + H(+) [RHEA:13013]
  Cofactors: Mn(2+)
  Location: Golgi apparatus, Golgi stack membrane; Single-pass type II membrane protein
  Evidence for the pathway: by similarity
Member: Dolichyl-diphosphooligosaccharide--protein glycosyltransferase subunit KCP2, gene Krtcap2, UniProt Q5RL79
  Location: Endoplasmic reticulum membrane; Multi-pass membrane protein
  Function: Subunit of STT3A-containing oligosaccharyl transferase (OST-A) complex that catalyzes the initial transfer of a defined glycan (Glc(3)Man(9)GlcNAc(2) in eukaryotes) from the lipid carrier dolichol-pyrophosphate to an asparagine residue within an Asn-Xaa-Ser/Thr consensus motif in nascent polypeptide chains, the first step in protein N-glycosylation. N-glycosylation occurs cotranslationally and the complex associates with the Sec61 complex at the channel-forming translocon complex that mediates protein translocation across the endoplasmic reticulum (ER). Within the OST-A complex, acts as an adapter that anchors the OST-A complex to the Sec61 complex. May be involved in N-glycosylation of APP (amyloid-beta precursor protein). Can modulate gamma-secretase cleavage of APP by enhancing endoprotelysis of PSEN1.
  Evidence for the pathway: by similarity
Member: Xylosyl- and glucuronyltransferase LARGE1, gene Large1, UniProt Q9Z1M7, EC 2.4.-.-, 2.4.2.-, 2.4.1.-
  3-O-[beta-D-GlcA-(1->3)-beta-D-Xyl-(1->4)-Rib-ol-P-Rib-ol-P-3-beta-D-GalNAc-(1->3)-beta-D-GlcNAc-(1->4)-(O-6-P-alpha-D-Man)]-Thr-[protein] + UDP-alpha-D-xylose => 3-O-[alpha-D-Xyl-(1->3)-beta-D-GlcA-(1->4)-beta-D-Xyl-(1->4)-Rib-ol-P-Rib-ol-P-3-beta-D-GalNAc-(1->3)-beta-D-GlcNAc-(1->4)-(O-6-P-alpha-D-Man)]-Thr-[protein] + UDP + H(+) [RHEA:57336]
  3-O-{(1->[3)-alpha-D-Xyl-(1->3)-beta-D-GlcA-(1->](n)-4)-beta-D-Xyl-(1->4)-Rib-ol-P-Rib-ol-P-3-beta-D-GalNAc-(1->3)-beta-D-GlcNAc-(1->4)-O-6-P-alpha-D-Man}-L-Thr-[protein] + UDP-alpha-D-glucuronate => 3-O-{beta-D-GlcA-(1->[3)-alpha-D-Xyl-(1->3)-beta-D-GlcA-(1->](n)-4)-beta-D-Xyl-(1->4)-Rib-ol-P-Rib-ol-P-3-beta-D-GalNAc-(1->3)-beta-D-GlcNAc-(1->4)-O-6-P-alpha-D-Man}-L-Thr-[protein] + UDP + H(+) [RHEA:67924] PMID:25138275, PMID:32975514
  3-O-{beta-D-GlcA-(1->[3)-alpha-D-Xyl-(1->3)-beta-D-GlcA-(1->](n)-4)-beta-D-Xyl-(1->4)-Rib-ol-P-Rib-ol-P-3-beta-D-GalNAc-(1->3)-beta-D-GlcNAc-(1->4)-O-6-P-alpha-D-Man}-L-Thr-[protein] + UDP-alpha-D-xylose => 3-O-{(1->[3)-alpha-D-Xyl-(1->3)-beta-D-GlcA-(1->](n+1)-4)-beta-D-Xyl-(1->4)-Rib-ol-P-Rib-ol-P-3-beta-D-GalNAc-(1->3)-beta-D-GlcNAc-(1->4)-O-6-P-alpha-D-Man}-L-Thr-[protein] + UDP + H(+) [RHEA:68368]
  Cofactors: Mn(2+)
  Location: Golgi apparatus membrane; Single-pass type II membrane protein
  Evidence for the pathway: experimental (PMID:15184894, PMID:24132234)
Member: Xylosyl- and glucuronyltransferase LARGE2, gene Large2, UniProt Q5XPT3, EC 2.4.-.-, 2.4.2.-, 2.4.1.-
  3-O-[beta-D-GlcA-(1->3)-beta-D-Xyl-(1->4)-Rib-ol-P-Rib-ol-P-3-beta-D-GalNAc-(1->3)-beta-D-GlcNAc-(1->4)-(O-6-P-alpha-D-Man)]-Thr-[protein] + UDP-alpha-D-xylose => 3-O-[alpha-D-Xyl-(1->3)-beta-D-GlcA-(1->4)-beta-D-Xyl-(1->4)-Rib-ol-P-Rib-ol-P-3-beta-D-GalNAc-(1->3)-beta-D-GlcNAc-(1->4)-(O-6-P-alpha-D-Man)]-Thr-[protein] + UDP + H(+) [RHEA:57336] PMID:23125099, PMID:23135544
  3-O-{(1->[3)-alpha-D-Xyl-(1->3)-beta-D-GlcA-(1->](n)-4)-beta-D-Xyl-(1->4)-Rib-ol-P-Rib-ol-P-3-beta-D-GalNAc-(1->3)-beta-D-GlcNAc-(1->4)-O-6-P-alpha-D-Man}-L-Thr-[protein] + UDP-alpha-D-glucuronate => 3-O-{beta-D-GlcA-(1->[3)-alpha-D-Xyl-(1->3)-beta-D-GlcA-(1->](n)-4)-beta-D-Xyl-(1->4)-Rib-ol-P-Rib-ol-P-3-beta-D-GalNAc-(1->3)-beta-D-GlcNAc-(1->4)-O-6-P-alpha-D-Man}-L-Thr-[protein] + UDP + H(+) [RHEA:67924] PMID:23125099, PMID:23135544
  3-O-{beta-D-GlcA-(1->[3)-alpha-D-Xyl-(1->3)-beta-D-GlcA-(1->](n)-4)-beta-D-Xyl-(1->4)-Rib-ol-P-Rib-ol-P-3-beta-D-GalNAc-(1->3)-beta-D-GlcNAc-(1->4)-O-6-P-alpha-D-Man}-L-Thr-[protein] + UDP-alpha-D-xylose => 3-O-{(1->[3)-alpha-D-Xyl-(1->3)-beta-D-GlcA-(1->](n+1)-4)-beta-D-Xyl-(1->4)-Rib-ol-P-Rib-ol-P-3-beta-D-GalNAc-(1->3)-beta-D-GlcNAc-(1->4)-O-6-P-alpha-D-Man}-L-Thr-[protein] + UDP + H(+) [RHEA:68368] PMID:23125099, PMID:23135544
  Cofactors: Mn(2+)
  Location: Golgi apparatus membrane; Single-pass type II membrane protein
  Function: Bifunctional glycosyltransferase with both alpha-1,3-xylosyltransferase and beta-1,3-glucuronyltransferase activities involved in the maturation of alpha-dystroglycan (DAG1) by glycosylation leading to DAG1 binding to laminin G-like domain-containing extracellular proteins with high affinity and in a phosphorylated-O-mannosyl trisaccharide dependent manner (PubMed:15958417, PubMed:23125099, PubMed:23135544, PubMed:25138275). Elongates the glucuronyl-beta-1,4-xylose-beta disaccharide primer structure by adding repeating units [-3-Xylose-alpha-1,3-GlcA-beta-1-] to produce a heteropolysaccharide (PubMed:23125099, PubMed:23135544, PubMed:25138275). Supports the maturation of DAG1 more effectively than LARGE1 (By similarity). In addition, can modify both heparan sulfate (HS)- and chondroitin/dermatan sulfate (CS/DS)-proteoglycans (PGs), namely GPC4, with a glycosaminoglycan (GAG)-like polysaccharide composed of xylose and glucuronic acid to confer laminin binding (PubMed:27496765).
  Evidence for the pathway: experimental (PMID:23125099, PMID:23135544)
Member: Dolichyl-diphosphooligosaccharide--protein glycosyltransferase subunit MAGT1, gene Magt1, UniProt Q9CQY5
  Location: Cell membrane; Multi-pass membrane protein. Endoplasmic reticulum. Endoplasmic reticulum membrane; Multi-pass membrane protein
  Function: Accessory component of the STT3B-containing form of the N-oligosaccharyl transferase (OST) complex which catalyzes the transfer of a high mannose oligosaccharide from a lipid-linked oligosaccharide donor to an asparagine residue within an Asn-Xaa-Ser/Thr consensus motif in nascent polypeptide chains. Involved in N-glycosylation of STT3B-dependent substrates. Specifically required for the glycosylation of a subset of acceptor sites that are near cysteine residues; in this function seems to act redundantly with TUSC3. In its oxidized form proposed to form transient mixed disulfides with a glycoprotein substrate to facilitate access of STT3B to the unmodified acceptor site. Also has oxidoreductase-independent functions in the STT3B-containing OST complex possibly involving substrate recognition. Could indirectly play a role in Mg(2+) transport in epithelial cells (Probable).
  Evidence for the pathway: by similarity
Member: Mannosyl-oligosaccharide 1,2-alpha-mannosidase IA, gene Man1a1, UniProt P45700, EC 3.2.1.113
  N(4)-(alpha-D-Man-(1->2)-alpha-D-Man-(1->2)-alpha-D-Man-(1->3)-[alpha-D-Man-(1->2)-alpha-D-Man-(1->3)-[alpha-D-Man-(1->2)-alpha-D-Man-(1->6)]-alpha-D-Man-(1->6)]-beta-D-Man-(1->4)-beta-D-GlcNAc-(1->4)-beta-D-GlcNAc)-L-asparaginyl-[protein] (N-glucan mannose isomer 9A1,2,3B1,2,3) + 4 H2O = N(4)-(alpha-D-Man-(1->3)-[alpha-D-Man-(1->3)-[alpha-D-Man-(1->6)]-alpha-D-Man-(1->6)]-beta-D-Man-(1->4)-beta-D-GlcNAc-(1->4)-beta-D-GlcNAc)-L-asparaginyl-[protein] (N-glucan mannose isomer 5A1,2) + 4 beta-D-mannose [RHEA:56008]
  N(4)-(alpha-D-Man-(1->2)-alpha-D-Man-(1->2)-alpha-D-Man-(1->3)-[alpha-D-Man-(1->3)-[alpha-D-Man-(1->2)-alpha-D-Man-(1->6)]-alpha-D-Man-(1->6)]-beta-D-Man-(1->4)-beta-D-GlcNAc-(1->4)-beta-D-GlcNAc)-L-asparaginyl-[protein] (N-glucan mannose isomer 8A1,2,3B1,3) + 3 H2O = N(4)-(alpha-D-Man-(1->3)-[alpha-D-Man-(1->3)-[alpha-D-Man-(1->6)]-alpha-D-Man-(1->6)]-beta-D-Man-(1->4)-beta-D-GlcNAc-(1->4)-beta-D-GlcNAc)-L-asparaginyl-[protein] (N-glucan mannose isomer 5A1,2) + 3 beta-D-mannose [RHEA:56028]
  Cofactors: Ca(2+)
  Regulation: Inhibited by both 1-deoxymannojirimycin and kifunensine.
  Location: Golgi apparatus membrane; Single-pass type II membrane protein
  Function: Involved in the maturation of Asn-linked oligosaccharides. Progressively trim alpha-1,2-linked mannose residues from Man(9)GlcNAc(2) to produce Man(5)GlcNAc(2).
  Evidence for the pathway: by similarity
